Pathway figure: MiR-503 mediates constitutive suppression of the IGF-1R pathway leading to a less aggressive glioma phenotype
Paper: MicroRNA-503 acts as a tumor suppressor in glioblastoma for multiple antitumor effects by targeting IGF-1R. YINGYING ZHANG, et al. Oncol Rep. 2014 Mar;31(3):1445-1452. PMC4440219, F7
Text mining of the figure suggests these Homo sapiens genes: IGF1R, BAD, CCND1, CCNE1

Caption: Model of miR-503 mediates constitutive suppression of the IGF-1R pathway leading to a less aggressive glioma phenotype. The IGF-1R/AKT pathway is a core signaling pathway in glioblastoma oncogenesis. miR-503 influenced AKT pathway by targeting IGF-1R, and consequently inhibits cell growth, cell cycle progression, cell migration and invasion, and induces cell apoptosis. Among them, AKT may regulate cell cycle progression by P21/CCND1, influence cellular invasiveness by MMP-9, affect apoptosis by caspase-3 and Bcl-2. In addition to directly target IGF-1R, miR-503 may also influence GBM pathogenesis by directly regulating Bcl-2, CDC25, CCND1 and CCNE1 according to previous research. miR-503, microRNA-503; IGF-1R, insulin-like growth factor-1; GBM, glioblastoma multiforme.
